CellML model, repository Biosimulant/models: A physiologically based mathematical model of integrated calcium homeostasis and bone remodeling

Publication: PMID 19732857

The original paper reference is cited below:
A physiologically based mathematical model of integrated calcium homeostasis and bone remodeling, M.C. Peterson and M.M. Riggs, 2010, Bone, 46, 49-63. PubMed ID: 19732857

Component A1
  values: A1 = 1.3 millimole, delta_2_1 = 0.75, k_1_4 = 0.0495 first order rate constant, D1 = 1 millimole
  d(A1)/dtime = D1 * H_plus_2_1 - v_1_4
  v_1_4 = (H_1_4 * A2 / 0.5 / (A1 + delta_2_1) + k_1_4) * A1
Component H_plus_2_1
  values: rho = 0.25, gamma = 4, delta = 0.75
  H_plus_2_1 = rho + (alpha - rho) * A1^gamma / (delta^gamma + A1^gamma)
Component H_1_4
  values: alpha = 0.9, gamma = 1, delta = 1
  H_1_4 = alpha * A1^gamma / (delta^gamma + A1^gamma)
Component A2
  values: A2 = 0.5
  d(A2)/dtime = H_plus_6_2 * (1 - A2) - H_minus_6_2 * A2
Component H_plus_6_2
  values: alpha = 0.037, rho = 0.003, gamma = 1, delta = 90
  H_plus_6_2 = rho + (alpha - rho) * A2^gamma / (delta^gamma + A2^gamma)
Component H_minus_6_2
  values: alpha = 0.037, rho = 0.003, gamma = 1, delta = 90
  H_minus_6_2 = alpha - (alpha - rho) * A2^gamma / (delta^gamma + A2^gamma)
Component A3
  values: A3 = 0.839 millimole, k_3_5 = 0.365 first order rate constant, D3 = 0.4 millimole, F3 = 0.7
  d(A3)/dtime = D3 * F3 - k_3_5 * A3
Component A4
  values: A4 = 32.9 millimole, A4_0 = 32.9 millimole, phi_4_12 = 0.1144, phi_12_4 = 0.1078, gamma_24_12_4 = 0.6038, k_4_12 = 3.667 millimole per hour
  d(A4)/dtime = v_12_4 + v_1_4 - (v_4_12 + v_4_u)
  v_12_4 = k_4_12 * (1 - phi_12_4) + k_4_12 * phi_12_4 * H_18_12_4 * (A24 * A18_0 / (A24_0 * A18))^gamma_24_12_4
  v_4_12 = k_4_12 * A4 / A4_0 * (1 - phi_4_12) + phi_4_12 * A17 / A17_0
  v_4_u = (2 - H_6_4) * (0.3 * GFR * A4 - H_4_u * H_7_4_u)
Component H_18_12_4
  values: gamma = 1
  H_18_12_4 = alpha * A4^gamma / (delta^gamma + A4^gamma)
Component H_6_4
  values: alpha = 2, gamma = 1, delta = 90
  H_6_4 = alpha * A4^gamma / (delta^gamma + A4^gamma)
Component H_4_u
  values: gamma = 1, delta = 1.573
  H_4_u = alpha * A4^gamma / (delta^gamma + A4^gamma)
Component H_7_4_u
  values: alpha = 1.0615, gamma = 1
  H_7_4_u = alpha * A4^gamma / (delta^gamma + A4^gamma)
Component A5
  values: A5 = 16.8 millimole, A5_0 = 16.8 millimole, phi_5_u = 1.142, k_5_8 = 51.8 first order rate constant, k_8_5 = 0.01927 first order rate constant
  d(A5)/dtime = v_5_14 + v_3_5 + v_8_5 - (v_14_5 + v_5_u + v_5_8)
  v_5_14 = 0.464 * v_4_12
  v_14_5 = 0.464 * v_12_4
  v_5_u = 0.88 * GFR * A5 - 0.88 * GFR * phi_5_u
  v_3_5 = k_3_5 * A3
  v_5_8 = k_5_8 * A5
  v_8_5 = k_8_5 * A8
Component A6
  values: A6 = 1260 millimole, k_6D = 0.1 first order rate constant
  d(A6)/dtime = A9 - k_6D * A6
Component A7
  values: A7 = 53.9 millimole, k_7D = 7.143 first order rate constant
  d(A7)/dtime = H_minus_4_10_7 * A10 / 0.5 * A11 - k_7D * A7
Component H_minus_4_10_7
  values: alpha = 96.25, rho = 6249, gamma = 11.74
  H_minus_4_10_7 = alpha - (alpha - rho) * A7^gamma / (delta^gamma + A7^gamma)
Component A8
  values: A8 = 3226 millimole
  d(A8)/dtime = v_5_8 - v_8_5
Component A9
  values: A9 = 126 millimole per hour, k_9D = 0.05 first order rate constant, k_9S = 6.3 first order rate constant
  d(A9)/dtime = k_9S * H_7_9 * H_minus_5_9 - k_9D * A9
Component H_minus_5_9
  values: alpha = 1.525, gamma = 8.252, delta = 1.302
  H_minus_5_9 = {1 if A5 < A5_0; otherwise alpha - (alpha - rho) * A9^gamma / (delta^gamma + A9^gamma)}
Component H_7_9
  values: gamma = 1.549, delta = 0.1112
  H_7_9 = alpha * A9^gamma / (delta^gamma + A9^gamma)
Component A10
  values: A10 = 0.5, alpha_10 = 0.01, b_T6_4 = 0.03, delta_T6_4 = 90 millimolar
  d(A10)/dtime = (1 - A10) * alpha_10 * (0.85 * T_minus_6_4 + 0.15) - A10 * alpha_10 * (0.85 * T_plus_6_4 + 0.15)
  T_plus_6_4 = 1 + (exp(b_T6_4 * A6 / (V_vasc - delta_T6_4 * (A4_0 / A4)^gamma_4_10)) - exp((-b_T6_4) * A6 / (V_vasc - delta_T6_4 * (A4_0 / A4)^gamma_4_10))) / (exp(b_T6_4 * A6 / (V_vasc - delta_T6_4 * (A4_0 / A4)^gamma_4_10)) + exp((-b_T6_4) * A6 / (V_vasc - delta_T6_4 * (A4_0 / A4)^gamma_4_10)))
  T_minus_6_4 = 1 - (exp(b_T6_4 * A6 / (V_vasc - delta_T6_4 * (A4_0 / A4)^gamma_4_10)) - exp((-b_T6_4) * A6 / (V_vasc - delta_T6_4 * (A4_0 / A4)^gamma_4_10))) / (exp(b_T6_4 * A6 / (V_vasc - delta_T6_4 * (A4_0 / A4)^gamma_4_10)) + exp((-b_T6_4) * A6 / (V_vasc - delta_T6_4 * (A4_0 / A4)^gamma_4_10)))
Component A11
  values: A11 = 1, k_11 = 0.0001604 first order rate constant
  d(A11)/dtime = k_11 * H_minus_6_11 - k_11 * A11
Component H_minus_6_11
  values: alpha = 4.103, rho = 0.9, gamma = 12.5
  H_minus_6_11 = alpha - (alpha - rho) * A11^gamma / (delta^gamma + A11^gamma)
Component A12
  values: A12 = 100 millimole
  d(A12)/dtime = v_4_12 + k_13_12 * A13 - (v_12_4 + k_12_13 * A12)
Component A13
  values: A13 = 24900 millimole
  d(A13)/dtime = k_12_13 * A12 - k_13_12 * A13
Component A14
  values: A14 = 1.3 millimole
  d(A14)/dtime = v_5_14 + k_15_14 * A15 - (v_14_5 + k_14_15 * A14)
Component A15
  values: A15 = 1.3 millimole
  d(A15)/dtime = k_14_15 * A14 - k_15_14 * A15
Component A16
  values: A16 = 0.00104122, k_17D = 0.0006055 first order rate constant, A16_0 = 0.00104122
  d(A16)/dtime = k_17D * A17_0 / pi_c_0 * H_plus_20_16 - k_17D * A17_0 * pi_c_0 / (A16_0 * H_plus_20_17 * A16)
Component H_plus_20_16
  values: alpha = 4.176, rho = 0.2016, gamma = 1.81
  H_plus_20_16 = rho + (alpha - rho) * A16^gamma / (delta^gamma + A16^gamma)
Component H_plus_20_17
  values: alpha = 0.2517, rho = 5.585e-05, gamma = 0.1223
  H_plus_20_17 = rho + (alpha - rho) * A16^gamma / (delta^gamma + A16^gamma)
Component A17
  values: A17_0 = 0.00501324, phi_17a = 0.7976, phi_k17D = 0.3132, phi_28_k17D = 1.01
  A17 = A17a + A17b
  d(A17a)/dtime = k_17D * A17_0 * pi_c_0 / (A16_0 * H_plus_20_17 * A16 * phi_17a * k_17aD / k_17D_) - k_17aD * A17a
  k_17aD = (k_17D * A17_0 + k_17D_ * phi_k17D * A17a_0 * phi_17a - k_17D_ * phi_k17D * A17_0) / A17a_0
  k_17D_ = phi_28_k17D * A17_0 * H_minus_20_17D / pi_c_0 - H_28_17D
  d(A17b)/dtime = k_17D * A17_0 * pi_c_0 / (A16_0 * H_plus_20_17 * A16 * (1 - phi_17a) * phi_k17D) - k_17D_ * phi_k17D * A17b
Component H_minus_20_17D
  values: alpha = 0.7114, rho = 0.1743, gamma = 2.924
  H_minus_20_17D = alpha - (alpha - rho) * A17^gamma / (delta^gamma + A17^gamma)
Component H_28_17D
  values: alpha = 0.001802, gamma = 1, delta = 3.816
  H_28_17D = alpha * A17^gamma / (delta^gamma + A17^gamma)
Component A18
  values: A18 = 0.001154, A18_0 = 0.001154, k_18D = 0.02917 first order rate constant
  d(A18)/dtime = k_18D * pi_c_0 * A18_0 * H_plus_24_18S - k_18D * H_plus_20_18D * H_minus_22_18D * A18
Component H_minus_22_18D
  values: alpha = 3.803, rho = 0.4698, gamma = 3.092
  H_minus_22_18D = alpha - (alpha - rho) * A18^gamma / (delta^gamma + A18^gamma)
Component H_plus_24_18S
  values: alpha = 3.545, rho = 0.3883, gamma = 8.531
  H_plus_24_18S = rho + (alpha - rho) * A18^gamma / (delta^gamma + A18^gamma)
Component H_plus_20_18D
  values: alpha = 2.175, rho = 0.2004, gamma = 1.017
  H_plus_20_18D = rho + (alpha - rho) * A18^gamma / (delta^gamma + A18^gamma)
Component A19
  values: A19 = 228.1, k_19_20 = 2.98e-05 first order rate constant, gamma_19_20 = 0.9191, gamma_17_19S = 0.01113, gamma_18_19_20 = 0.5939, A19_0 = 228.1
  d(A19)/dtime = k_19_20 * A19_0 * (A17 / A17_0)^gamma_17_19S - k_19_20 * (A19 / A19_0)^gamma_19_20 * (A18 / A18_0)^gamma_18_19_20 * A19
Component A20
  values: A20 = 0.2281, A20_0 = 0.2281
  d(A20)/dtime = k_19_20 * (A19 / A19_0)^gamma_19_20 * (A18 / A18_0)^gamma_18_19_20 * A19 - 1000 * k_19_20 * A20
Component A21
  values: A21 = 10, k_21_24 = 6.24e-06 first order rate constant, k_24_21 = 0.112 first order rate constant, A21_0 = 10, k_21D = 0.003237 first order rate constant, gamma_20_21 = 0.1518
  d(A21)/dtime = (k_21D * A21_0 + k_21_24 * A21_0 * A22_0 - k_24_21 * (A24_0 / A20_0)^gamma_20_21) * A20^gamma_20_21 + k_24_21 * A24 - (k_21D * A21 + k_21_24 * A21 * A22)
Component A22
  values: A22 = 0.4, A22_0 = 0.4, k_22D = 0.002933 first order rate constant, alpha_17_22 = 0.1738
  d(A22)/dtime = k_22S + k_24_21 * (A24 + A25) - (k_22D * A22 + k_21_24 * (A23 * A22 + A21 * A22))
  k_22S = k_22D * A22_0 * (A17 / A17_0)^gamma_17_22 * alpha_17_22 * A7 / V_vasc / (delta_17_22 * (A17 / A17_0)^gamma_17_22 + A7 / V_vasc)
Component A23
  values: A23 = 4, A23_0 = 4, k_23D = 15.89 first order rate constant, delta_7_23 = 3.85 millimolar
  d(A23)/dtime = k_23D * A23_0 * A16 / A16_0 * (A7 / V_vasc + delta_7_23 * A16 / A16_0 / (2 * A7 / V_vasc)) + k_24_21 * A25 - (k_21_24 * A23 * A22 + k_23D * A23)
Component A24
  d(A24)/dtime = k_21_24 * A21 * A22 - k_24_21 * A24
Component A25
  d(A25)/dtime = k_21_24 * A23 * A22 - k_24_21 * A25
Component A26
  values: A26 = 10, k_26S = 6.93 first order rate constant
  d(A26)/dtime = k_26S - H_plus_7_26D * A26
Component H_plus_7_26D
  values: alpha = 5.125, rho = 0.125, gamma = 1
  H_plus_7_26D = rho + (alpha - rho) * A26^gamma / (delta^gamma + A26^gamma)
Component A27
  values: A27 = 10, k_27D = 0.002795 first order rate constant
  d(A27)/dtime = k_27S * H_plus_7_27S - k_27D * A27
Component H_plus_7_27S
  values: alpha = 3.897, rho = 0.5, gamma = 1
  H_plus_7_27S = rho + (alpha - rho) * A27^gamma / (delta^gamma + A27^gamma)
Component A28
  values: A28 = 100, k_28D = 0.693 first order rate constant
  d(A28)/dtime = k_28D * A26 * A27 - k_28D * A28
Component model_parameters
  values: GFR = 6 litre per hour, V_vasc = 14 litre, pi_c_0 = 0.2281, k_15_14 = 2.444e-05 first order rate constant, V_ic = 32.3 litre, V_bone = 46.4 litre